Pathway figure: Design and proposed active mechanism for the intracellular protein delivery platform based on rod-like pure drug nanoparticles (PNPs) with cellular entry bypassing endo-lysosomes
Paper: Drug-delivering-drug platform-mediated potent protein therapeutics via a non-endo-lysosomal route. Xiaofei Xin, et al. Theranostics. 2018;8(13):3474-3489. PMC6037042, S1
Candidate Homo sapiens genes, from OCR of the figure and alias matching: CASP5, CASP9, CASP4, CASP3, CASP6, CASP1, CASP7, CASP8, CASP14, CASP12, HSD17B7, CASP2, PLEKHG2, CUX1, CASP10

Caption: Design and proposed active mechanism for the intracellular protein delivery platform based on rod-like pure drug nanoparticles (PNPs) with cellular entry bypassing endo-lysosomes. (1) Preparation of PNPs via antisolvent-precipitation. (2) Proteins, such as caspase 3 or BSA, are loaded on the PNPs surface to prepare PNPplex through electrostatic interaction. (3) Hyaluronic acid (HA) is used to further coat PNPplex and form HA-PNPplex, aiming to shield the positive charge and target CD44 receptors. The proposed procedure in vivo: (4) HA-PNPplex are administered via intravenous injection (i.v.), (5) accumulate in the tumor site, (6) enter cancer cells through CD44-receptor mediation via the caveosome pathway without entrapment in endo-lysosomes, and finally (7) release protein and drug in cytoplasm for disease therapy.
